NCF2 (Homo sapiens): relations recorded in Comparative Toxicogenomics Database
This database curates links between chemicals and genes. Its gene-to-gene pairs are inferred by rule, often only because both genes are linked to the same chemical, so the cited papers may not show a direct effect.

NCF2 catalyses a step that precedes the step catalysed by IL1B [PMID 22532027].
NCF2 changes the state of ATP5PF [PMID 15949477, 22532027]; BCL2 [PMID 17136320, 22532027]; BID [PMID 19464277, 22532027, 23660334]; CASP3 [PMID 19464277, 22532027, 23660334, 26884717]; EGFR [PMID 22532027]; IL2 [PMID 22429591, 22532027]; MMP2 [PMID 11929863, 17561096, 22532027]; PARP1 [PMID 22532027, 24100277]; PRNP [PMID 19697239, 22532027]; PTK2 [PMID 16124896, 17888894, 19464277, 22440610, 22532027, 22710416 and 2 more]; TP53 [PMID 17136320, 22532027, 22886373].
NCF2 controls consumption of ethanol [PMID 22532027].
NCF2 controls expression of SOD2 [PMID 21705328].
NCF2 controls production of reactive oxygen species [PMID 22532027].
NCF2 has its expression controlled by ESR2 [PMID 14699072, 19059307]; SFPQ [PMID 32066060]; TGFB1 [PMID 30165855].
NCF2 is affected by (+)-catechin [PMID 35883890]; (-)-demecolcine [PMID 23649840]; (1->3)-beta-D-glucan [PMID 12101222]; 1,1,1-Trichloro-2-(o-chlorophenyl)-2-(p-chlorophenyl)ethane [PMID 35122929]; 17beta-estradiol [PMID 14699072, 16195479, 20106945, 30165855]; 2,2',4,4'-Tetrabromodiphenyl ether [PMID 31675489]; 2,3,7,8-tetrachlorodibenzodioxine [PMID 20106945, 26159488, 33387578]; 2,4,6-tribromophenol [PMID 31675489]; 2,4-dibromophenyl 2,4,6-tribromophenyl ether [PMID 31675489]; 2-palmitoylglycerol [PMID 37199045]; 3,3',5,5'-tetrabromobisphenol A [PMID 27239688, 31675489]; 3-isobutyl-1-methyl-7H-xanthine [PMID 16997883]; 4-hydroxyphenyl retinamide [PMID 15059897, 16077929]; 8-Br-cAMP [PMID 16997883]; Arsenic Trioxide [PMID 15070760, 18424721, 22532027, 27638049]; CGP 52608 [PMID 28238834]; Copper [PMID 20971185]; DDE [PMID 25386960]; Diallyltetrasulfane [PMID 34887701]; Docetaxel [PMID 25634538]; Lactic Acid [PMID 30851411]; Lasiocarpine [PMID 32234424]; N-Nitrosopyrrolidine [PMID 32234424, 35690182]; O-methyleugenol [PMID 32234424, 35690182]; Rosiglitazone [PMID 17255338].
NCF2 is affected by Silver [PMID 22576574, 26014281]; Vincristine [PMID 23649840]; acrolein [PMID 11246141]; acrylamide [PMID 35690182]; aflatoxin B1 [PMID 20106945, 23630614, 25378103, 27153756, 30157460, 32234424 and 1 more]; all-trans-retinoic acid [PMID 16249480, 33167477]; arachidonic acid [PMID 12101222]; arsenic trichloride [PMID 21854796]; azathioprine [PMID 22623647]; benzene [PMID 20359517]; benzo[a]pyrene [PMID 20106945, 21632981, 21871943, 22316170, 32234424, 32417428 and 1 more]; berberine [PMID 36070022]; bis(2-ethylhexyl) phthalate [PMID 31163220]; bisphenol A [PMID 14555285, 25181051, 25594700, 31675489, 31715268, 32156529 and 1 more]; cadmium dichloride [PMID 21195169]; cerium trichloride [PMID 28954213]; chromium(6+) [PMID 21742780]; cisplatin [PMID 27392435]; clothianidin [PMID 35690182]; copper(II) chloride [PMID 17211630]; copper(II) sulfate [PMID 19549813]; cyclosporin A [PMID 20106945, 21632981, 25562108, 27989131]; decabromodiphenyl ether [PMID 31675489]; dexamethasone [PMID 16997883]; diallyl disulfide [PMID 34887701].
NCF2 is affected by diallyl trisulfide [PMID 34887701]; dichloromethane [PMID 20359517]; diminazene diaceturate [PMID 29977014]; dioxygen [PMID 35883890]; endosulfan [PMID 26159488]; ethylbenzene [PMID 20359517]; formaldehyde [PMID 23649840, 27664576, 28937961]; hydroquinone [PMID 31256213]; ivermectin [PMID 32959892]; linoleic acid [PMID 12101222]; methylarsonous acid [PMID 23487506, 23876855]; nickel atom [PMID 23195993, 25583101]; nickel sulfate [PMID 22714537]; o-xylene [PMID 20359517]; ozone [PMID 22196529, 23033980]; paracetamol [PMID 29067470, 30723492]; paraquat [PMID 34097952]; phorbol 13-acetate 12-myristate [PMID 11246141]; poly(ethylene glycol) [PMID 24888373]; potassium chromate [PMID 22714537]; quercetin [PMID 21632981, 35122929]; raloxifene hydrochloride [PMID 14699072, 19059307]; sodium arsenite [PMID 19414066, 23876855, 28229933, 29301061, 32066060, 34032870]; sulforaphane [PMID 26833863]; tamoxifen [PMID 14699072, 19059307].
NCF2 is affected by toluene [PMID 20359517]; trichloroethene [PMID 20359517, 33387578]; triphenyltin analog [PMID 12788061]; urethane [PMID 28818685]; valproic acid [PMID 29154799].
NCF2 is in a complex with CYBB [PMID 14681455, 16326715, 24598074, 27048830]; NCF1 [PMID 14681455, 16326715, 24598074, 27048830]; RAC2 [PMID 14681455, 16326715, 24598074, 27048830]; RORA.